OptFlux repository model iCM925: Galactose metabolism
Organism: an organism that the file does not name
19 reactions and 14 genes.

reaction | equation | compartment | EC | gene rule | PMID
6-phospho-beta-galactosidase | h2o + lac6p <-> dgal6p + glc-D | cytoplasm | - | Cbei_1477 | -
Galactose-6-phosphate isomerase | dgal6p <-> tag6p-D | cytoplasm | - | Cbei_0407 or Cbei_0227 | -
Galactitol-1-phosphate dehydrogenase | galt1p + nad <-> h + nadh + tag6p-D | cytoplasm | 1.1.1.251, 1.1.1. | Cbei_0685 or Cbei_3890 | -
PFK4 | ctp + tag6p-D -> cdp + h + tagdp-D | cytoplasm | - | Cbei_0998 or Cbei_4852 | -
Tagatose-bisphosphate aldolase | tagdp-D <-> dhap + g3p | cytoplasm | 4.1.2.40 | Cbei_1903 | -
PFK5 | tag6p-D + utp -> h + tagdp-D + udp | cytoplasm | - | Cbei_0998 or Cbei_4852 | -
PFK6 | itp + tag6p-D -> h + idp + tagdp-D | cytoplasm | - | Cbei_0998 or Cbei_4852 | -
Phosphofructokinase | atp + tag6p-D -> adp + h + tagdp-D | cytoplasm | 2.7.1.11, 2.7.1.144, 2.7.1.56 | Cbei_0998 or Cbei_4852 | -
Epimelibiose galactohydrolase | epm + h2o <-> gal + man | cytoplasm | 3.2.1.22 | Cbei_4359 | -
1 alpha D Galactosyl myo inositol galactohydrolase | 1Dgali + h2o <-> gal + inost | cytoplasm | 3.2.1.22 | Cbei_4359 | -
GALK | atp + gal -> adp + gal1p + h | cytoplasm | - | Cbei_4419 | -
Galactosylglycerol galactohydrolase | ggl + h2o <-> gal + glyc | cytoplasm | 3.2.1.22 | Cbei_4359 | -
Melibiitol galactohydrolase | h2o + melt <-> gal + sbt-D | cytoplasm | 3.2.1.22 | Cbei_4359 | -
STGH | h2o + styse <-> gal + 14 h + raffin | cytoplasm | - | Cbei_4359 | -
Raffinose galactohydrolase | h2o + raffin -> gal + sucr | cytoplasm | 3.2.1, 3.2.1.22 | Cbei_4359 | -
KETOLAC | h2o + ketolac -> glc-D + ketoglact | cytoplasm | - | Cbei_1232 | -
B-galactosidase | h2o + lcts -> gal + glc-D | cytoplasm | 3.2.1.108, 3.2.1.23 | Cbei_1232 or Cbei_1236 | -
MBS | h2o + manntri -> gal + 11 h + melib | cytoplasm | - | Cbei_4359 | -
A-galactosidase (melibiose) | h2o + melib -> gal + glc-D | cytoplasm | 3.2.1.22 | Cbei_4441 or Cbei_4442 or Cbei_4359 | -

Genes: Cbei_1477, Cbei_4359, Cbei_0407, Cbei_0227, Cbei_4419, Cbei_4441, Cbei_4442, Cbei_0685, Cbei_3890, Cbei_1232, Cbei_1236, Cbei_0998, Cbei_4852, Cbei_1903